A pathway in Mus musculus.

How the pathway is wired (the order is not curated; it follows the arrows of the diagram):
1. ATP -> Phosphate
2. L-Methionine -> S-Adenosylmethionine (promoted by Mat1a:Mat2a:Mat2b complex)
3. L-Methionine -> S-Adenosylmethionine
4. S-Adenosylmethionine -> S-Adenosylhomocysteine
5. Substrate -> O-methylated substrate (promoted by Comt1)
6. Substrate -> N-methylated substrate (promoted by Pnmt:Hnmt:Inmt:Nnmt complex)
7. Substrate -> S-methylated substrate (promoted by Tpmt)

Members (9): Mat1a, Mat2a, Tpmt, Pnmt, Mat2b, Hnmt, Inmt, Nnmt, Comt

Compounds: N-methylated substrate, Phosphate, S-Adenosylhomocysteine, S-methylated substrate, Substrate, O-methylated substrate, S-Adenosylmethionine, ATP, L-Methionine

This is the pathway: Methylation
Organism: Mus musculus. WikiPathways WP1247.
This pathway was inferred from Homo sapiens pathway WP704(r30265)] with a 100% conversion rate.
Classified as: protein modification pathway

This pathway describes the addition of methyl groups to small molecules. SAM, S-Adenosyl methionine, is utilized as a methyl donor and SAH is produced. This process is important in drug metabolism.

Diagram labels: SAM synthesis (co-substrate); O-methylation; N-methylation; S-methylation
References:
- Weinshilboum RM (2006) Pharmacogenomics: catechol O-methyltransferase to thiopurine S-methyltransferase. Cell Mol Neurobiol. PMID 16807786
- Testa B et al. (2008) The biochemistry of drug metabolism--an introduction: part 4. reactions of conjugation and their enzymes. Chem Biodivers. PMID 19035562